Killer cell lectin-like receptor family J member 1 (gene KLRJ1, UniProt Q863I0, BMDBP02021)

Organism: Bos taurus
Type: enzyme
General function: Involved in receptor activity

Associated metabolites:
Sucrose